SCF-SKP2 (SCF-SKP2 ubiquitin ligasse)
Signalling relations curated in SPIKE. Organism: Homo sapiens.

- Complex with members: CUL1, RBX1, SKP1, SKP2
- Downstream: SCF-SKP2 inhibits (-) CDT1 by dephosphorylation [Hannah 2009, PMID 19231300]
- Downstream: SCF-SKP2 inhibits (-) CDKN1A by ubiquitination [Hannah 2009, PMID 19231300]